Sco-GEM: Carotenoid biosynthesis
Organism: Streptomyces coelicolor A3(2)
9 reactions and 5 genes.
The model file names no subsystems; reactions are grouped by the subsystem or pathway that their identifiers have in BiGG, VMH, KEGG or MetaCyc, so a group may be only a fragment of its pathway.

- 2 Geranylgeranyl diphosphate → Diphosphate + prephytoenediphosphate in the cytoplasm. phytoene synthase;prephytoene diphosphate synthase;prephytoene-diphosphate synthase;prephytoene synthase (EC 2.5.1.32, 2.5.1.99), encoded by G_SCO6760 or G_SCO0187.
- prephytoenediphosphate → 15-cis-phytoene + Diphosphate in the cytoplasm. phytoene synthase, encoded by G_SCO6760 or G_SCO0187.
- 15-cis-phytoene + Hydrogen-acceptor → all-transphytofluene + Hydrogen-donor in the cytoplasm. phytoene desaturase;all-trans-phytoene desaturase;15-cis-phytoene desaturase, encoded by G_SCO0186.
- Hydrogen-acceptor + all-transphytofluene → Hydrogen-donor + all-trans-zeta-carotene in the cytoplasm. all-trans phytofluene desaturase, encoded by G_SCO0186.
- all-trans-4,4'-diapolycopene + 4 Hydrogen-donor + 4 O2 → 4,4'-diapolycopenedial + 4 Hydrogen-acceptor + 6 H2O in the cytoplasm. diapolycopene oxygenase (EC 1.14.99.44), encoded by G_SCO2101.
- Hydrogen-acceptor + all-trans-zeta-carotene → Hydrogen-donor + all-transneurosporene in the cytoplasm. zeta-carotene desaturase;all-trans-zeta-carotene desaturase, encoded by G_SCO0186 or G_SCO2101.
- Hydrogen-donor + all-transneurosporene + O2 → Hydrogen-acceptor + 2 H2O + all-trans-lycopene in the cytoplasm. Neurosporene, hydrogen-donor:oxygen oxidoreductase (EC 1.3.5.6, 1.3.99.26, 1.3.99.30, 1.3.99.31), encoded by G_SCO0186 or G_SCO2101.
- all-trans-lycopene → gamma-carotene in the cytoplasm. lycopene beta cyclase;lycopene beta-cyclase;trans lycopene beta- cyclase;trans -lycopene beta-cyclase (EC 5.5.1.19), encoded by G_SCO0191.
- gamma-carotene → all-trans-beta-carotene in the cytoplasm. lycopene beta cyclase;gamma-carotene beta-cyclase;gamma-carotene beta- cyclase (EC 5.5.1.19), encoded by G_SCO0191.